A glycan

[Properties]
  Mass: 865.7 (Cer)
  Composition: (Gal)2 (Glc)1 (GlcA)1 (GlcNAc)1 (Cer)1

Name of this glycan: IV3GlcA-nLc4-Cer
KEGG glycan G00737
Also called: (Gal)2 (Glc)1 (GlcA)1 (GlcNAc)1 (Cer)1

[Cross-references]
  CCSD
  :
  17369
  21731
  21771
  22190
  22195
  24203
  26852
  35983
  38292
  50150
  GlyTouCan:
  G87867IZ
  JCGGDB:
  JCGG-STR025412
